One subsystem of Bordbar2011_TissueSpecific-Myocyte_MetablicNetwork (BioModels MODEL1111070002), a genome-scale metabolic model of Homo sapiens: 7 reactions and 89 genes.

reaction | equation | compartment | EC | gene rule | PMID
adenylate cyclase | ATP -> cAMP + Diphosphate | cytoplasm | 4.6.1.1 | NM_139247.2 or NM_020546.1 or NM_015270.2 or NM_004036.2 or NM_183357.1 or NM_001116.2 or NM_001114.2 or NM_020983.2 or NM_021116.1 or NM_001115.1 or NM_018417.2 | -
3',5'-cyclic-nucleotide phosphodiesterase | cAMP + H2O -> AMP + H+ | cytoplasm | 3.1.4.17, 3.1.4.53 | NM_006661.1 or NM_001077196.1 or NM_001077358.1 or NM_005019.3 or NM_000924.2 or NM_006202.1 or NM_001111309.1 or NM_002599.1 or NM_018945.3 or NM_002603.1 or NM_002604.1 or NM_016953.2 or NM_001037341.1 or NM_000922.2 or NM_001111307.1 or NM_001037340.1 or NM_001037339.1 or NM_001111308.1 or NM_001098818.1 or NM_001098819.1 or NM_001029851.1 or NM_006203.3 or NM_001104631.1 or NM_002600.3 or NM_000923.1 or NM_002605.2 or NM_173454.1 or NM_001029852.1 or NM_001029853.1 or NM_003719.2 or NM_001029854.1 or NM_001077197.1 or NM_001003683.1 or NM_005020.1 or NM_000921.3 | -
guanylate cyclase | GTP -> 3',5'-Cyclic GMP + Diphosphate | cytoplasm | 4.6.1.1, 4.6.1.2 | (NM_000856.2 and NM_000857.1) or (NM_000855.1 and NM_000857.1) or NM_000180.1 or NM_003995.3 or NM_001522.1 or NM_000906.2 or NM_004963.1 | -
3',5'-cyclic-nucleotide phosphodiesterase | 3',5'-Cyclic GMP + H2O -> GMP + H+ | cytoplasm | 3.1.4.17, 3.1.4.35 | NM_001077197.1 or NM_033430.2 or NM_016953.2 or NM_033437.2 or NM_002599.1 or NM_001083.3 or NM_001077196.1 or NM_001003683.1 or NM_005020.1 or NM_000921.3 or (NM_000283.1 and NM_000440.1 and NM_002601.2 and NM_006204.2 and NM_006205.1) or NM_001001572.1 or NM_001001581.1 or NM_001001570.1 or NM_001001578.1 or NM_001001579.1 or NM_001001576.1 or NM_001001583.1 or (NM_000283.1 and NM_000440.1 and NM_002601.2 and NM_002602.1 and NM_006204.2) or NM_001001568.1 or NM_001001575.1 or NM_001001584.1 or NM_001001582.1 or NM_001001571.1 or NM_001001577.1 or NM_001001569.1 or NM_001001580.1 or NM_001001573.1 or NM_001001585.1 or NM_001001574.1 or NM_001001567.1 or NM_002606.2 or NM_006661.1 or NM_001077358.1 or NM_005019.3 or NM_000924.2 or NM_000922.2 | -
5'-nucleotidase (AMP) | AMP + H2O -> Adenosine + Phosphate | cytoplasm | 3.1.3.5 | NM_033253.2 or NM_012229.2 or NM_001002006.1 | -
adenosine kinase | Adenosine + ATP -> ADP + AMP + H+ | cytoplasm | 2.7.1.20, 2.7.1.74 | NM_006721.2 or NM_001123.2 | -
thymidine kinase (ATP:thymidine) | ATP + Thymidine -> ADP + dTMP + H+ | cytoplasm | 2.7.1.145, 2.7.1.21 | NM_003258.1 | -

Genes: NM_139247.2, NM_020546.1, NM_015270.2, NM_004036.2, NM_183357.1, NM_001116.2, NM_001114.2, NM_020983.2, NM_021116.1, NM_001115.1, NM_018417.2, NM_006721.2, NM_001123.2, NM_000856.2, NM_000857.1, NM_000855.1, NM_000180.1, NM_003995.3, NM_001522.1, NM_000906.2, NM_004963.1, NM_033253.2, NM_012229.2, NM_001002006.1, NM_006661.1, NM_001077196.1, NM_001077358.1, NM_005019.3, NM_000924.2, NM_006202.1, NM_001111309.1, NM_002599.1, NM_018945.3, NM_002603.1, NM_002604.1, NM_016953.2, NM_001037341.1, NM_000922.2, NM_001111307.1, NM_001037340.1, NM_001037339.1, NM_001111308.1, NM_001098818.1, NM_001098819.1, NM_001029851.1, NM_006203.3, NM_001104631.1, NM_002600.3, NM_000923.1, NM_002605.2, NM_173454.1, NM_001029852.1, NM_001029853.1, NM_003719.2, NM_001029854.1, NM_001077197.1, NM_001003683.1, NM_005020.1, NM_000921.3, NM_033430.2, NM_033437.2, NM_001083.3, NM_000283.1, NM_000440.1, NM_002601.2, NM_006204.2, NM_006205.1, NM_001001572.1, NM_001001581.1, NM_001001570.1, NM_001001578.1, NM_001001579.1, NM_001001576.1, NM_001001583.1, NM_002602.1, NM_001001568.1, NM_001001575.1, NM_001001584.1, NM_001001582.1, NM_001001571.1, NM_001001577.1, NM_001001569.1, NM_001001580.1, NM_001001573.1, NM_001001585.1, NM_001001574.1, NM_001001567.1, NM_002606.2, NM_003258.1

Subsystem: Nucleotides